Curated chemical-gene interactions, Comparative Toxicogenomics Database (part 1 of 2)
Organism: Mesocricetus auratus

The compound results in decreased expression of mRNA:
- ABCC3, ABHD12, ABHD14B, ABHD17B, ABLIM1, ABLIM2, ACAA1A, ACAA2, ACADL, ACADVL, ACAP1, ACO2, ACSL1, ACTG1, ADCY2, ADD3, ADGRG6, ADGRL1, ADGRL2, ADI1, AGGF1, AGL, AHCYL1, AIF1L, AK1, AKAP6, AKTIP, ALDH2, ALOXE3, AMY1A, AMY2-PS2, ANK3, ANKRD13D, ANKRD22, ANXA4, ANXA5, AP1M2, APOD, APPL2, AQP11, AR, ARFGAP2, ARG2, ARHGAP10, ARHGAP32, ARL8B, ARPC1A, ARPC2, ART5, ASAH1, ASPA, ATP1B1, ATP1B2, ATP5F1B, ATP6AP2, ATP6V0D1, ATP6V1C2, ATXN3, B4GALT4, BANF1, BCKDHB, BCL11B, BCO2, BDNF, BICD2, BICDL2, BLCAP, BLZF1, BMAL2, BRAF, BTF3, CACNA2D1, CALB1, CALM4, CAMK2B, CAMKK2, CAPN1, CAPN3, CC2D1B, CCDC80, CCNG1, CCNI, CCT5, CCT6A, CD36, CDC37L1, CDK16, CDKN1C, CEP57, CES1D, CES1F, CES2C, CFL2, CGREF1, CHMP4C, CHODL, CHPT1, CHRD, CHRM3, CIB2, CITED2, CITED4, CLCA2, CLDN17, CLIC3, CLIP4, CLU, CLYBL, CNBP, CNFN, CNOT1, CNOT6L, COPS2, COPS5, COX6A2, CPEB4, CPN1, CRACR2B, CSDE1, CTSA, CUTAL, CWH43, CXCR5, CYB5R1, CYB5R3, CYP26B1, CYP2A3, CYP2B1, CYP2B12, CYP2B2, CYP2C7, CYP4F39, DA2-19, DAAM1, DAPP1, DBNL, DERA, DGAT2, DHX9, DLG2, DLK2, DLX5, DNAJC2, DNAJC5, DOCK9, DOLPP1, DTWD1, DUSP14, DUSP22, DUSP29 (PMID 22485181)
- DYNC1I2, DYSF, ECI1, EEF1D, EEF1G, EEF2, EFEMP1, EGLN1, EIF2A, EIF3A, EIF4E3, ELOVL1, EMC9, EPHB6, EPHX2, ERLIN1, EVPL, EXO5, EXOC3, F11R, FABP4, FAF1, FAM76A, FARS2, FBXO11, FDPS, FGF13, FHL3, FMO4, FOXP2, FRA10AC1, FRMPD4, FXR1, FXR2, FXYD1, FYCO1, GALK2, GALNT1, GAPDH, GAPDH-PS1, GATM, GCLC, GDE1, GDI1, GDI2, GGH, GGT7, GHR, GKAP1, GMPS, GNB1, GNB2, GNL3, GOPC, GOT2, GPC3, GPD1, GPHA2, GPHN, GPSM1, GRB10, GSN, GSTA4, GSTA5, GSTM3, GTF2E2, GTF2H5, GUK1, GYG1, HACE1, HADH, HADHB, HDAC5, HECTD1, HHATL, HIBCH, HNRNPA2B1, HOGA1, HOPX, HPGDS, HPN, HSD17B4, HSP90AB1, HSPB2, HSPB3, HSPB7, HSPB8, HTRA1, HUWE1, ID2, IDE, IDH2, IDH3B, IDS, IFT20, IFT57, IGBP1, IGFBP6, IL36RN, IPO13, IQSEC3, ISCU, ITPRID2, IVD, KAT5, KAT6B, KCNMB4, KCTD1, KEAP1, KHK, KIF19, KLF4, KPNA4, KPRP, KRT10, KRT13, KRT15, KRT23, KRT78, KYAT1, LCMT1, LDHB, LGALSL, LIMCH1, LIN7B, LIPH, LIPM, LPAR6, LPIN3, LRRC28, LRRC72, LRRFIP2, LSM14A, LTBP3, LTV1, MADD, MALT1, MAPK12, MARCHF3, MARK2, MCPT2, MDH1, ME1, MED27, MEF2A, MEIS2, MEPCE, METAP2, METTL13, MFAP5 (PMID 22485181)
- MFN1, MFN2, MKRN2, MMADHC, MMUT, MN1, MOCS1, MPDZ, MPRIP, MPST, MRGPRD, MRPL15, MRPL45, MRPL49, MSI2, MTOR, MYCBP2, MYH7, MYL1, MYL12B, MYOG, MYOM1, NADSYN1, NANP, NAXD, NDRG2, NDUFA10L1, NDUFA9, NDUFV1, NEB, NEBL, NET1, NEXN, NFIB, NFIX, NGLY1, NIPAL2, NLRX1, NOC2L, NOP53, NR1D1, NRXN1, NUCB2, OBSL1, OLFML1, OR13C3E, OR13M2, OR13P5, OR4C122, OR51B4, OR5H18, OR5W11, OR5W22, OR7G20, OSBPL1A, PADI1, PAK2, PAOX, PARD3, PCF11, PDE4DIP, PDLIM2, PDLIM3, PDLIM5, PDLIM7, PEBP1, PEMT, PGAP2, PGM1, PHF20, PHLDB3, PIR, PITX2, PKIA, PKIG, PLCG1, PLCL1, PLPP3, PNISR, POF1B, POLB, POLR3GL, PON2, POR, POU3F3, PPARGC1A, PPFIA4, PPP2R2A, PPP2R3C, PPP2R5A, PRKAG3, PRKCH, PRPF19, PRSS59, PSMD13, PSMD2, PSMD3, PSMD7, PTGDS, PTGR1, PTPRD, PUF60, QKI, RAB11A, RAB27B, RAB2B, RAB3B, RAB3GAP2, RAB40B, RABGEF1, RACK1, RAI2, RAPGEF4, RASSF4, RASSF7, RBBP4, RBBP7, RBFOX1, RBMY1A1, RDM1, RDX, RETSAT, RFXANK, RGCC, RGS20, RNF146, RNF31, RORC, RPIA, RPL3, RPL4, RPLP0, RPRD1B, RTN4, RXRG, RYBP, SBDS, SBSN, SCAF8, SDF4, SEC22A, SEC62, SEL1L, SEMA3F, SENP8, SERP1, SERPINB11, SERPINB2, SERPINB6A, SESN1 (PMID 22485181)
- SETD4, SETD5, SETMAR, SF3B1, SFRP1, SGMS1, SH3BGR, SH3GLB2, SIAH1A, SKP1, SLC23A3, SLC25A17, SLC25A4, SLC30A9, SLC38A2, SLC46A2, SLC6A8, SLK, SLN, SMAD1, SMARCD2, SMC6, SMTNL1, SMYD2, SNX12, SORT1, SPAG7, SPTLC2, SQSTM1, SREBF1, SRP54A, SRP9, SSBP2, STRBP, STUB1, SUMF1, SYNCRIP, SYT8, TAF13, TBL1XR1, TBX2, TCP11L2, TENM2, TFRC, TGM3, THRA, TIMP1, TLCD4, TMEM117, TMEM127, TMIE, TMOD3, TMOD4, TMT1A, TNKS2, TNNC2, TNNI1, TPI1, TPM1, TPRG1, TREX2, TRIM54, TRIM55, TRIM63, TRP53BP2, TRP53INP2, TSNAX, TSPO, TTC1, TUBA8, TUFT1, UACA, UBAC1, UBE2H, UBE2Q1, UBXN1, UGCG, UNC45B, UNC50, USF1, USP25, USP9X, UXS1, VEGFB, VLDLR, VPS13A, VPS24, VPS28, VPS4A, VSNL1, VTA1, WASHC3, WNK2, WWP1, YIPF2, ZBTB20, ZC3H15, ZFP36L1, ZFP384, ZFP637, ZFP706, ZFP91, ZPBP2 (PMID 22485181)
- APAF1, BAD, BAX, BID, CDKN1A, CYCS, FASLG, TIMP2 (PMID 21294050)
- CAT, GADD45A, SOD2 (PMID 22044346)

The compound results in increased expression of mRNA:
- ACRV1, ADAM8, ADORA2A, AKR1B8, ALPL, APLN, APOBEC1, APOE, ARHGAP22, ARHGAP9, ASCL1, ATP13A4, BGN, BTG2, C1QTNF6, CCDC91, CCN1, CCNE1, CEBPE, CFAP36, COL11A1, COL12A1, COL1A1, COL1A2, COL5A3, COTL1, CRABP1, CSRP2, CXCL1, CXCL14, FABP9, FAR1, FKBP11, FN1, GNG8, HIF1A, HIGD1B, HP, IER3, IL24, INHBA, INHBB, KA11, KCNS3, KRT14, KRT17, KRT18, LHCGR, LITAF, MMP23, NSG1, NT5DC2, OR51A10, OR7A37, OR8B43B, ORC1, OS9, PADI4, PDE1C, PLA1A, PLOD2, PRR16, PRSS22, PYY, RAB6B, RANBP17, RBP1, RCOR2, RDH10, RUNX1, S100A3, S100A5, S100A8, S100G, SAT1, SFRP2, SLC1A5, SLC2A1, SLC44A4, SLIT2, SMAD7, SPRR1A, STEAP1, SULT5A1, SYNGR3, TEAD2, TGFBR1, TGFBR2, THBS2, TLR2, TMCO4, TNC, TNNT2, TNS1, TYMS, UCK2, UTP20, VGF, WARS1 (PMID 22485181)
- BCL2, BCL2L1, BIRC2, CCND1, CFLAR, FLT1, GSTP1, KDR, MMP2, MMP9, PCNA, PGF, VEGFA (PMID 21294050)
- BIRC5, CYP1A1, CYP1B1, NFKB1, RELA, XIAP (PMID 22044346)

The compound results in increased expression of protein:
- BCL2, DNMT1, HDAC1, HIF1A, MCL1, MMP2, MMP9, PCNA, VEGFA (PMID 21294050)
- IL1B, IL6, KEAP1, NOS2, TNF (PMID 33347680)
- CCND1, SMAD7, TGFBR1, TGFBR2 (PMID 22485181)
- IKBKB, NFKB1, RELA (PMID 22044346)
- FOS, PTGS2 (PMID 22729742)

The compound results in decreased expression of protein:
- APAF1, BAX, CASP3, CASP6, CASP8, CASP9, CDKN1A, CYCS, FAS, RECK, TIMP2, TP53 (PMID 21294050)
- CAT, NQO1 (PMID 21801490)

The compound results in decreased activity of protein:
- CAT, SOD2 (PMID 22044346)
- NQO1 (PMID 35243731)

The compound results in increased activity of protein:
- CYP1A2 (PMID 22044346)

The compound affects the expression of mRNA:
- EIF4A2 (PMID 22485181)

The compound affects the activity of protein:
- GSR (PMID 35243731)

The compound affects the expression of protein:
- GSR (PMID 21801490)

The compound affects the localization of protein:
- NFE2L2 (PMID 33347680)

The compound results in decreased cleavage of protein:
- PARP1 (PMID 21294050)

Interactions in context:
- [chlorophyllin co-treated with the compound] results in increased expression of ADORA2A mRNA (PMID 22485181)
- [Ellagic Acid co-treated with the compound] results in decreased expression of AP3S1 mRNA (PMID 22485181)
- Quercetin inhibits the reaction [the compound results in decreased expression of APAF1 mRNA] (PMID 21294050)
- Quercetin inhibits the reaction [the compound results in decreased expression of APAF1 protein] (PMID 21294050)
- [chlorophyllin co-treated with the compound] results in decreased expression of ARL8B mRNA (PMID 22485181)
- [chlorophyllin co-treated with the compound] results in decreased expression of ATP5F1B mRNA (PMID 22485181)
- Quercetin inhibits the reaction [the compound results in decreased expression of BAD mRNA] (PMID 21294050)
- gingerol inhibits the reaction [the compound results in decreased expression of BAX protein] (PMID 33347680)
- Quercetin inhibits the reaction [the compound results in decreased expression of BAX mRNA] (PMID 21294050)
- Quercetin inhibits the reaction [the compound results in decreased expression of BAX protein] (PMID 21294050)
- geraniol inhibits the reaction [the compound results in increased expression of BCL2 protein] (PMID 22729742)
- gingerol inhibits the reaction [the compound results in increased expression of BCL2 protein] (PMID 33347680)
- Quercetin inhibits the reaction [the compound results in increased expression of BCL2 mRNA] (PMID 21294050)
- Quercetin inhibits the reaction [the compound results in increased expression of BCL2 protein] (PMID 21294050)
- Quercetin inhibits the reaction [the compound results in increased expression of BCL2L1 mRNA] (PMID 21294050)
- Quercetin inhibits the reaction [the compound results in decreased expression of BID mRNA] (PMID 21294050)
- Quercetin inhibits the reaction [the compound results in increased expression of BIRC2 mRNA] (PMID 21294050)
- Quercetin inhibits the reaction [the compound results in increased expression of BIRC5 mRNA] (PMID 22044346)
- geraniol inhibits the reaction [the compound results in decreased expression of CASP3 protein] (PMID 22729742)
- Quercetin inhibits the reaction [the compound results in decreased expression of CASP3 protein] (PMID 21294050)
- Quercetin inhibits the reaction [the compound results in decreased expression of CASP6 protein] (PMID 21294050)
- Quercetin inhibits the reaction [the compound results in decreased expression of CASP8 protein] (PMID 21294050)
- geraniol inhibits the reaction [the compound results in decreased expression of CASP9 protein] (PMID 22729742)
- Quercetin inhibits the reaction [the compound results in decreased expression of CASP9 protein] (PMID 21294050)
- Cisplatin inhibits the reaction [the compound results in decreased activity of CAT protein] (PMID 35243731)
- geraniol inhibits the reaction [the compound results in decreased expression of CAT protein] (PMID 21801490)
- gingerol inhibits the reaction [the compound results in decreased activity of CAT protein] (PMID 33347680)
- nerodilol inhibits the reaction [the compound results in decreased activity of CAT protein] (PMID 35243731)
- Quercetin inhibits the reaction [the compound results in decreased activity of CAT protein] (PMID 22044346)
- Quercetin inhibits the reaction [the compound results in decreased expression of CAT mRNA] (PMID 22044346)
- usnic acid inhibits the reaction [the compound results in decreased activity of CAT protein] (PMID 37840363)
- chlorophyllin inhibits the reaction [the compound results in increased expression of CCND1 mRNA] (PMID 22485181)
- chlorophyllin inhibits the reaction [the compound results in increased expression of CCND1 protein] (PMID 22485181)
- Ellagic Acid inhibits the reaction [the compound results in increased expression of CCND1 mRNA] (PMID 22485181)
- Ellagic Acid inhibits the reaction [the compound results in increased expression of CCND1 protein] (PMID 22485181)
- geraniol inhibits the reaction [the compound results in increased expression of CCND1 mRNA] (PMID 22729742)
- gingerol inhibits the reaction [the compound results in increased expression of CCND1 protein] (PMID 33347680)
- Quercetin inhibits the reaction [the compound results in increased expression of CCND1 mRNA] (PMID 21294050)
- usnic acid inhibits the reaction [the compound results in increased expression of CCND1 protein] (PMID 37840363)
- Quercetin inhibits the reaction [the compound results in decreased expression of CDKN1A mRNA] (PMID 21294050)
- Quercetin inhibits the reaction [the compound results in decreased expression of CDKN1A protein] (PMID 21294050)
- [chlorophyllin co-treated with the compound] results in increased expression of CFAP36 mRNA (PMID 22485181)
- [Ellagic Acid co-treated with the compound] results in increased expression of CFAP36 mRNA (PMID 22485181)
- Quercetin inhibits the reaction [the compound results in increased expression of CFLAR mRNA] (PMID 21294050)
- [chlorophyllin co-treated with the compound] results in increased expression of CIDEA mRNA (PMID 22485181)
- [chlorophyllin co-treated with the compound] results in decreased expression of CPEB4 mRNA (PMID 22485181)
- [chlorophyllin co-treated with the compound] results in decreased expression of CST3 mRNA (PMID 22485181)
- Quercetin inhibits the reaction [the compound results in decreased expression of CYCS mRNA] (PMID 21294050)
- Quercetin inhibits the reaction [the compound results in decreased expression of CYCS protein] (PMID 21294050)
- the compound results in increased expression of and results in increased activity of CYP1A1 protein (PMID 22044346)
- Quercetin inhibits the reaction [the compound results in increased expression of and results in increased activity of CYP1A1 protein] (PMID 22044346)
- Quercetin inhibits the reaction [the compound results in increased expression of CYP1A1 mRNA] (PMID 22044346)
- Quercetin inhibits the reaction [the compound results in increased activity of CYP1A2 protein] (PMID 22044346)
- the compound results in increased expression of and results in increased activity of CYP1B1 protein (PMID 22044346)
- Quercetin inhibits the reaction [the compound results in increased expression of and results in increased activity of CYP1B1 protein] (PMID 22044346)
- Quercetin inhibits the reaction [the compound results in increased expression of CYP1B1 mRNA] (PMID 22044346)
- [chlorophyllin co-treated with the compound] results in decreased expression of DAD1 mRNA (PMID 22485181)
- [chlorophyllin co-treated with the compound] results in decreased expression of DNAJB6 mRNA (PMID 22485181)
- [Ellagic Acid co-treated with the compound] results in decreased expression of DNAJB6 mRNA (PMID 22485181)
- [chlorophyllin co-treated with the compound] results in increased expression of DNAJB9 mRNA (PMID 22485181)
- Quercetin inhibits the reaction [the compound results in increased expression of DNMT1 protein] (PMID 21294050)
- Quercetin inhibits the reaction [the compound results in decreased expression of FAS protein] (PMID 21294050)
- Quercetin inhibits the reaction [the compound results in decreased expression of FASLG mRNA] (PMID 21294050)
- Quercetin inhibits the reaction [the compound results in increased expression of FLT1 mRNA] (PMID 21294050)
- geraniol inhibits the reaction [the compound results in increased expression of FOS protein] (PMID 22729742)
- Quercetin inhibits the reaction [the compound results in decreased expression of GADD45A mRNA] (PMID 22044346)
- Cisplatin inhibits the reaction [the compound affects the activity of GSR protein] (PMID 35243731)
- geraniol inhibits the reaction [the compound affects the expression of GSR protein] (PMID 21801490)
- nerodilol inhibits the reaction [the compound affects the activity of GSR protein] (PMID 35243731)
- usnic acid affects the reaction [the compound affects the activity of GSR protein] (PMID 37840363)
- Quercetin inhibits the reaction [the compound results in increased expression of GSTP1 mRNA] (PMID 21294050)
- [chlorophyllin co-treated with the compound] results in decreased expression of HBB mRNA (PMID 22485181)
- Quercetin inhibits the reaction [the compound results in increased expression of HDAC1 protein] (PMID 21294050)
- Quercetin inhibits the reaction [the compound results in increased expression of HIF1A protein] (PMID 21294050)
- [chlorophyllin co-treated with the compound] results in decreased expression of HNRNPK mRNA (PMID 22485181)
- [Ellagic Acid co-treated with the compound] results in decreased expression of HNRNPK mRNA (PMID 22485181)
- Quercetin inhibits the reaction [the compound results in increased expression of IKBKB protein] (PMID 22044346)
- gingerol inhibits the reaction [the compound results in increased expression of IL1B protein] (PMID 33347680)
- gingerol inhibits the reaction [the compound results in increased expression of IL6 protein] (PMID 33347680)
- Quercetin inhibits the reaction [the compound results in increased expression of KDR mRNA] (PMID 21294050)
- gingerol inhibits the reaction [the compound results in increased expression of KEAP1 protein] (PMID 33347680)
- [chlorophyllin co-treated with the compound] results in decreased expression of MARCKS mRNA (PMID 22485181)
- Quercetin inhibits the reaction [the compound results in increased expression of MCL1 protein] (PMID 21294050)
- chlorophyllin inhibits the reaction [the compound results in increased expression of MMP2 mRNA] (PMID 22485181)
- chlorophyllin inhibits the reaction [the compound results in increased expression of MMP2 protein] (PMID 22485181)
- Ellagic Acid inhibits the reaction [the compound results in increased expression of MMP2 mRNA] (PMID 22485181)
- Ellagic Acid inhibits the reaction [the compound results in increased expression of MMP2 protein] (PMID 22485181)
- Quercetin inhibits the reaction [the compound results in increased expression of MMP2 mRNA] (PMID 21294050)
- Quercetin inhibits the reaction [the compound results in increased expression of MMP2 protein] (PMID 21294050)
- chlorophyllin inhibits the reaction [the compound results in increased expression of MMP9 mRNA] (PMID 22485181)
- chlorophyllin inhibits the reaction [the compound results in increased expression of MMP9 protein] (PMID 22485181)
- Ellagic Acid inhibits the reaction [the compound results in increased expression of MMP9 mRNA] (PMID 22485181)
- Ellagic Acid inhibits the reaction [the compound results in increased expression of MMP9 protein] (PMID 22485181)
- Quercetin inhibits the reaction [the compound results in increased expression of MMP9 mRNA] (PMID 21294050)
- Quercetin inhibits the reaction [the compound results in increased expression of MMP9 protein] (PMID 21294050)
- [chlorophyllin co-treated with the compound] results in decreased expression of MYL11 mRNA (PMID 22485181)
- gingerol inhibits the reaction [the compound affects the localization of NFE2L2 protein] (PMID 33347680)
- chlorophyllin inhibits the reaction [the compound results in increased expression of NFKB1 mRNA] (PMID 22485181)
- chlorophyllin inhibits the reaction [the compound results in increased expression of NFKB1 protein] (PMID 22485181)
- Ellagic Acid inhibits the reaction [the compound results in increased expression of NFKB1 mRNA] (PMID 22485181)
- Ellagic Acid inhibits the reaction [the compound results in increased expression of NFKB1 protein] (PMID 22485181)
- Quercetin inhibits the reaction [the compound results in increased expression of NFKB1 mRNA] (PMID 22044346)
- Quercetin inhibits the reaction [the compound results in increased expression of NFKB1 protein] (PMID 22044346)
- the compound affects the expression of and results in increased phosphorylation of NFKBIA protein (PMID 22044346)
- Quercetin inhibits the reaction [the compound affects the expression of and results in increased phosphorylation of NFKBIA protein] (PMID 22044346)
- gingerol inhibits the reaction [the compound results in increased expression of NOS2 protein] (PMID 33347680)
- usnic acid inhibits the reaction [the compound results in increased expression of NOS2 protein] (PMID 37840363)
- Cisplatin inhibits the reaction [the compound results in decreased activity of NQO1 protein] (PMID 35243731)
- geraniol inhibits the reaction [the compound results in decreased expression of NQO1 protein] (PMID 21801490)
- nerodilol inhibits the reaction [the compound results in decreased activity of NQO1 protein] (PMID 35243731)
- usnic acid inhibits the reaction [the compound results in decreased expression of NQO1 protein] (PMID 37840363)
- [chlorophyllin co-treated with the compound] results in increased expression of OACYL mRNA (PMID 22485181)
- [chlorophyllin co-treated with the compound] results in increased expression of OR51A10 mRNA (PMID 22485181)
- Quercetin inhibits the reaction [the compound results in decreased cleavage of PARP1 protein] (PMID 21294050)
- geraniol inhibits the reaction [the compound results in increased expression of PCNA protein] (PMID 22729742)
- gingerol inhibits the reaction [the compound results in increased expression of PCNA protein] (PMID 33347680)
- Quercetin inhibits the reaction [the compound results in increased expression of PCNA mRNA] (PMID 21294050)
- Quercetin inhibits the reaction [the compound results in increased expression of PCNA protein] (PMID 21294050)
- usnic acid inhibits the reaction [the compound results in increased expression of PCNA protein] (PMID 37840363)
- Quercetin inhibits the reaction [the compound results in increased expression of PGF mRNA] (PMID 21294050)
- [chlorophyllin co-treated with the compound] results in increased expression of PLXDC2 mRNA (PMID 22485181)
- [chlorophyllin co-treated with the compound] results in decreased expression of PSMB5 mRNA (PMID 22485181)
- geraniol inhibits the reaction [the compound results in increased expression of PTGS2 protein] (PMID 22729742)
- gingerol inhibits the reaction [the compound results in increased expression of PTGS2 protein] (PMID 33347680)
- usnic acid inhibits the reaction [the compound results in increased expression of PTGS2 protein] (PMID 37840363)
- [chlorophyllin co-treated with the compound] results in decreased expression of RAB10 mRNA (PMID 22485181)
- [chlorophyllin co-treated with the compound] results in increased expression of RANBP17 mRNA (PMID 22485181)
- Quercetin inhibits the reaction [the compound results in decreased expression of RECK protein] (PMID 21294050)
- chlorophyllin inhibits the reaction [the compound results in increased expression of RELA mRNA] (PMID 22485181)
- chlorophyllin inhibits the reaction [the compound results in increased expression of RELA protein] (PMID 22485181)
- Ellagic Acid inhibits the reaction [the compound results in increased expression of RELA mRNA] (PMID 22485181)
- Ellagic Acid inhibits the reaction [the compound results in increased expression of RELA protein] (PMID 22485181)
- geraniol inhibits the reaction [the compound results in increased expression of RELA mRNA] (PMID 22729742)
- Quercetin inhibits the reaction [the compound results in increased expression of RELA mRNA] (PMID 22044346)
- Quercetin inhibits the reaction [the compound results in increased expression of RELA protein] (PMID 22044346)
- [chlorophyllin co-treated with the compound] results in decreased expression of RPSA mRNA (PMID 22485181)
- chlorophyllin inhibits the reaction [the compound results in increased expression of SMAD7 mRNA] (PMID 22485181)
- chlorophyllin inhibits the reaction [the compound results in increased expression of SMAD7 protein] (PMID 22485181)
- Ellagic Acid inhibits the reaction [the compound results in increased expression of SMAD7 mRNA] (PMID 22485181)
- Ellagic Acid inhibits the reaction [the compound results in increased expression of SMAD7 protein] (PMID 22485181)
- Quercetin inhibits the reaction [the compound results in decreased activity of SOD2 protein] (PMID 22044346)
- Quercetin inhibits the reaction [the compound results in decreased expression of SOD2 mRNA] (PMID 22044346)
- [chlorophyllin co-treated with the compound] results in decreased expression of SPRY2 mRNA (PMID 22485181)
- [chlorophyllin co-treated with the compound] results in decreased expression of TGFB1 mRNA (PMID 22485181)
- [Ellagic Acid co-treated with the compound] results in decreased expression of TGFB1 mRNA (PMID 22485181)
- chlorophyllin inhibits the reaction [the compound results in increased expression of TGFBR1 mRNA] (PMID 22485181)
- chlorophyllin inhibits the reaction [the compound results in increased expression of TGFBR1 protein] (PMID 22485181)
- Ellagic Acid inhibits the reaction [the compound results in increased expression of TGFBR1 protein] (PMID 22485181)
- chlorophyllin inhibits the reaction [the compound results in increased expression of TGFBR2 mRNA] (PMID 22485181)
- chlorophyllin inhibits the reaction [the compound results in increased expression of TGFBR2 protein] (PMID 22485181)
- Ellagic Acid inhibits the reaction [the compound results in increased expression of TGFBR2 mRNA] (PMID 22485181)

Compound: 9,10-Dimethyl-1,2-benzanthracene (MeSH D015127)
